Target: ADCY5
Organism: Homo sapiens
Identifier: O95622
Protein name: Adenylate cyclase type 5

Regulation collected from pathway and interaction resources:
- GNAI1 (Guanine nucleotide-binding protein G(i) subunit alpha-1) inhibits ADCY5 [HPRD, KEGG, KEGG-MEDICUS, SIGNOR, TCRcuration, Wang; PMID 9748257, 8119955, 11376933, 15539636, 16460834, 23109003, 7935349]
- GNAI3 (Guanine nucleotide-binding protein G(i) subunit alpha-3) inhibits ADCY5 [CA1, Cui2007, KEGG-MEDICUS, SIGNOR, TCRcuration, Wang; PMID 8327893, 8119955, 11376933, 15539636, 16460834, 23109003, 7935349]
- GNAI2 (Guanine nucleotide-binding protein G(i) subunit alpha-2) inhibits ADCY5 [KEGG-MEDICUS, SIGNOR, TCRcuration, Wang; PMID 8119955, 11376933, 15539636, 16460834, 23109003, 7935349]
- GNAS (Neuroendocrine secretory protein 55) activates ADCY5 [ACSN, CA1, HPRD, KEGG, KEGG-MEDICUS, Wang; PMID 21406690, 9228084, 9748257, 9268375]
- GNAS (Protein ALEX) activates ADCY5 [ACSN, CA1, HPRD, KEGG, KEGG-MEDICUS, Wang; PMID 21406690, 9228084, 9748257, 9268375]
- GNAS (Guanine nucleotide-binding protein G(s) subunit alpha isoforms short) activates ADCY5 [ACSN, CA1, HPRD, KEGG, KEGG-MEDICUS, Wang; PMID 21406690, 9228084, 9748257, 9268375]
- GNAS (Guanine nucleotide-binding protein G(s) subunit alpha isoforms XLas) activates ADCY5 [ACSN, CA1, HPRD, KEGG, KEGG-MEDICUS, Wang; PMID 21406690, 9228084, 9748257, 9268375]
- PRKCA (Protein kinase C alpha type) activates ADCY5 [CA1, Cui2007, HPRD, PhosphoPoint, Wang; PMID 8206971, 7759492]
- GNAL (Guanine nucleotide-binding protein G(olf) subunit alpha) activates ADCY5 [KEGG, SIGNOR, Wang; PMID 21303898]
- GNAZ (Guanine nucleotide-binding protein G(z) subunit alpha) inhibits ADCY5 [CA1, Cui2007, SIGNOR, Wang; PMID 7829508]
- GNB1+GNG2 complex inhibits ADCY5 [SIGNOR; PMID 9707174]
- GNB5 (Guanine nucleotide-binding protein subunit beta-5) inhibits (majority of sources) or activates ADCY5 [KEGG, SIGNOR; PMID 21303898]
- PRKACA (cAMP-dependent protein kinase catalytic subunit alpha) acts on ADCY5 [HPRD, KEGG, PhosphoPoint; PMID 7759492]
- PRKCD (Protein kinase C delta type) activates ADCY5 [SPIKE; PMID 17185372]
- PRKCE (Protein kinase C epsilon type) activates ADCY5 [SPIKE, Wang; PMID 17185372]
- PRKCZ (Protein kinase C zeta type) acts on ADCY5 [HPRD, PhosphoPoint; PMID 8206971]
- Signalling regulators without a cited paper, each activates ADCY5: EDN1, EDNRA [Wang]; PRELID3B [KEGG]; SNAPIN [Cui2007, Wang]
- Signalling regulators without a cited paper, each inhibits ADCY5: GNAO1 [KEGG, KEGG-MEDICUS, Wang]; HLA-DQB1 [KEGG]
- Binding partners, no direction known: ADCY5 [HINT, HPRD; PMID 38589608, 9268375, 9275169]

Intercellular roles and location: cell surface, cell surface enzyme, extracellular, intracellular, plasma membrane, receptor, transmembrane
SIGNOR pathways: Dopaminergic Synapse
SignaLink pathways: T-cell receptor